Protein: Nlgn2 (neuroligin 2)
Species: Rattus norvegicus
Database: PhosphoSitePlus regulatory sites
Protein type: Membrane protein, integral
UniProt: Q62888

Modified sites with a known effect (2):
- S714 phosphorylation: ELRCRRLsPPGGSGS | function: receptor internalization, induced; intracellular localization; activity, inhibited | process: neural plasticity | PMID 27805570; 35727864
- Y770 phosphorylation: RPACPPDyTLALRRA | function: activity, inhibited | note: enhancement of inhibitory currents | PMID 27805570
